# Purine-cytosine permease FCY21 (FCY21, YER060W, UniProt P40039); also called PCP FCY21, Cytosine/purine transport protein FCY21, Fluorocytosine resistance protein 21

Organism: Saccharomyces cerevisiae S288C
Location: Membrane; Multi-pass membrane protein
General function: Involved in nucleobase transmembrane transporter activity
Specific function: Probable purine-cytosine permease

## Metabolites
Cytosine; Guanine; hydron; Adenine

## Gene Ontology
Component: cell part; membrane
Function: transmembrane transporter activity; substrate-specific transmembrane transporter activity; nucleobase, nucleoside, nucleotide and nucleic acid transmembrane transporter activity; nucleobase transmembrane transporter activity; transporter activity
Process: transmembrane transport; establishment of localization; transport; nucleobase, nucleoside, nucleotide and nucleic acid transport

## References
PMID 9169868, PMID 16847258